Data on one enzyme class from the literature (BRENDA)
Reaction: S-adenosyl-L-methionine + 5,6,3',4'-tetrahydroxy-3,7-dimethoxyflavone = S-adenosyl-L-homocysteine + 5,3',4'-trihydroxy-3,6,7-trimethoxyflavone

De Luca, V.; Ibrahim, R.K. Enzymatic synthesis of polymethylated flavonols in Chrysosplenium americanum. I. Partial purification and some properties of S-adenosyl-L-methionine:flavonol 3-, 6-, 7-, and 4-O-methyltransferases (1985), Arch. Biochem. Biophys., 238, 596-605.
Organisms: Chrysosplenium americanum
Natural substrates and products: S-adenosyl-L-methionine + 3',4',5,6-tetrahydroxy-3,7-dimethoxyflavone -> S-adenosyl-L-homocysteine + 3',4',5-trihydroxy-3,6,7-trimethoxyflavone
Substrates and products: 3,7,3'-trimethylquercetagetin + S-adenosyl-L-methionine -> 3,6,7',3'-tetrametylquercetagetin + S-adenosyl-L-homocysteine; 8-hydroxykaempferol + S-adenosyl-L-methionine -> ? (25% of activity with 3',4',5,6-tetrahydroxy-3,7-dimethoxyflavone)
Metals and ions: Mg2+ (activates)
Inhibitors (-): EDTA; N-ethylmaleimide; p-chloromercuribenzoate
Specific activity: 2.64 µmol/min/mg
Source tissue: leaf
Molecular weight: 57000 Da (gel filtration)
pH optimum: 8.8-9
Storage: -15°C, 0.2 M potassium phosphate, pH 8, 20% glycerol, 5 mM dithiothreitol, for several months, no loss of activity; 4°C, 4-6 weeks, 80% loss of activity
Purification: ammonium sulfate, Sephacryl S-200, hydroxylapatite, chromatofocusing

De Luca, V.; Ibrahim, R.K. Enzymatic synthesis of polymethylated flavonols in Chrysosplenium americanum. II. Substrate interaction and product inhibition studies of flavonol 3-, 6-, and 4-O-methyltransferases (1985), Arch. Biochem. Biophys., 238, 606-618.
Organisms: Chrysosplenium americanum
Reaction and mechanism: S-adenosyl-L-methionine + 5,6,3',4'-tetrahydroxy-3,7-dimethoxyflavone = S-adenosyl-L-homocysteine + 5,3',4'-trihydroxy-3,6,7-trimethoxyflavone (mechanism)
Substrates and products: 3,7,3'-trimethylquercetagetin + S-adenosyl-L-methionine -> 3,6,7',3'-tetrametylquercetagetin + S-adenosyl-L-homocysteine
Inhibitors (-): 3,6,7,3'-Tetramethylquercetagetin (noncompetitive product inhibition); S-adenosyl-L-homocysteine (competitive product inhibition)
KM: 0.018 mM for 3,7,3'-Trimethylquercetagetin; 0.051 mM for S-adenosyl-L-methionine
Source tissue: leaf

Khouri, H.E.; Ibrahim, R.K. Resolution of five position-specific flavonoid O-methyltransferases by fast protein liquid chromatofocusing (1987), J. Chromatogr., 407, 291-297.
Organisms: Chrysosplenium americanum
Source tissue: leaf
Purification: chromatofocusing on Superose 12 and Mono P

Enzyme: EC 2.1.1.84: methylquercetagetin 6-O-methyltransferase.
Class: Transferases > Transferring one-carbon groups > Methyltransferases
Synonyms: 6-OMT, flavonol 6-O-methyltransferase, methyltransferase, flavonol 6-
MetaCyc pathways: polymethylated quercetin glucoside biosynthesis II - quercetagetin series (Chrysosplenium)